# Alpha-ribazole phosphatase (cobC, b0638, UniProt P52086); also called Alpha-ribazole-5'-phosphate phosphatase

Organism: Escherichia coli K-12 MG1655
EC: 3.1.3.73
Location: Cytoplasmic
General function: Involved in catalytic activity
Specific function: Converts N1-(5-phospho-alpha-D-ribosyl)-5,6- dimethylbenzimidazole into N1-alpha-D-ribosyl-5,6- dimethylbenzimidazole; involved in the assembly of the nucleotide loop of cobalamin

## Pathways
adenosylcobalamin salvage from cobinamide (PW001884)

## Reactions
adenosylcobalamin 5'-phosphate + Water => Adenosylcobalamin + Phosphate

## Metabolites
Adenosylcobalamin; Adenosylcobalamin 5'-phosphate; Inorganic phosphate; N1-(5-Phospho-a-D-ribosyl)-5,6-dimethylbenzimidazole; N1-(alpha-D-ribosyl)-5,6-dimethyl-benzimidazole; Phosphate; Water

## Gene Ontology
Function: alpha-ribazole phosphatase activity; catalytic activity; hydrolase activity; hydrolase activity, acting on ester bonds; phosphatase activity; phosphoric ester hydrolase activity
Process: cobalamin biosynthetic process; metabolic process; nitrogen compound metabolic process; porphyrin biosynthetic process; porphyrin metabolic process; tetrapyrrole metabolic process

## References
PMID 9278503, PMID 16738553, PMID 8905232